Sox4: innate immunity interactions
Curated in InnateDB. Organism: Mus musculus.

Dnajc2 interacts with Sox4 (physical association; Sox4 dna). chromatin immunoprecipitation assay, embryonic stem cell, embryo, PMID 25361733
Gfi1 interacts with Sox4 (physical association; Sox4 dna). chromatin immunoprecipitation assay, natural helper lymphocyte, PMID 24141388